Transcription factor: Neurod6 (neurogenic differentiation 6)
Species: Mus musculus
Database: TRRUST v2
Content: regulatory links found by sentence-based text mining and checked by hand

Activated targets (1):
- Ybx1 (Y box protein 1): PMID 19225866

Targets, direction not stated (1):
- Plppr4 (phospholipid phosphatase related 4): PMID 21805347
